Category: focal adhesion
Organism: Homo sapiens
Source: Ramilowski location, location

Members (56):
- ARHGAP24, BCAR1, CASS4, DIXDC1, DLC1, ENAH, EPHA2, FBLIM1, FERMT1, FERMT2, FES, FOCAD, GAK, GRB7, HCK, ILK, ITGB3, LIMA1, LIMD1, LIMS1, LIMS2, LPXN, MISP, NEDD9, NHS, NOX4, PAK1, PALLD, PARVA, PARVB, PARVG, PDPK1, PEAK1, PIP5K1C, PRUNE1, PTK2, PTK2B, PXN, RHOU, SDCBP, SORBS1, STARD8, TEK, TES, TGFB1I1, TLN2, TNS1, TNS2, TNS3, TNS4
- TRIP6, VASP, VCL, ZFYVE21, ZNF185, ZYX